Relations of Homo sapiens PXN-AS1 in Comparative Toxicogenomics Database, through Pathway Commons

PXN-AS1 is affected by cisplatin [PMID 27392435]; entinostat [PMID 27188386]; sunitinib [PMID 31533062]; valproic acid [PMID 25979313, 29154799].